TMEM109 (Homo sapiens): relations recorded in Comparative Toxicogenomics Database
Gene-to-gene relations here were derived automatically, often by joining two papers through a shared chemical. They need not mean that one gene acts on the other.

TMEM109 has its expression controlled by INS [PMID 28628672].
TMEM109 is affected by 2-methylcholine [PMID 21179406]; 3-isobutyl-1-methyl-7H-xanthine [PMID 28628672]; 4,4'-sulfonyldiphenol [PMID 31945527, 34186270]; Arsenic [PMID 32525701]; Bisphenol B [PMID 34186270]; CGP 52608 [PMID 28238834]; Copper [PMID 20971185]; Cuprizon [PMID 34122009]; Delta(9)-tetrahydrocannabinol [PMID 18454173]; N(alpha)-methyl-L-tryptophan [PMID 31054353]; aflatoxin B1 [PMID 27153756]; aristolochic acid A [PMID 33212167]; benzo[a]pyrene [PMID 22228805, 27901495, 32234424]; bis(2-chloroethyl) sulfide [PMID 25102026]; bisphenol F [PMID 28628672, 34186270]; clozapine [PMID 34122009]; dexamethasone [PMID 28628672]; dioxygen [PMID 24236059]; doxorubicin [PMID 29385562, 29803840]; haloperidol [PMID 34122009]; indometacin [PMID 28628672]; ivermectin [PMID 32959892]; pinostrobin [PMID 37777166]; sodium arsenite [PMID 34032870]; valproic acid [PMID 25979313].
TMEM109 is in a complex with RORA.